Organism: Desulfitobacterium hafniense (strain Y51)

Member: 2-succinyl-5-enolpyruvyl-6-hydroxy-3-cyclohexene-1-carboxylate synthase, gene menD (DSY0518), UniProt Q250I5, EC 2.2.1.9
  isochorismate + 2-oxoglutarate + H(+) = 5-enolpyruvoyl-6-hydroxy-2-succinyl-cyclohex-3-ene-1-carboxylate + CO2 [RHEA:25593]
  Cofactors: Mg(2+), Mn(2+), thiamine diphosphate
  Evidence for the pathway: by sequence model

Sub-pathway: menaquinol from 1,4-dihydroxy-2-naphthoate
Step 2 of 2: Demethylmenaquinone methyltransferase, gene menG (DSY1907), UniProt Q24W96, EC 2.1.1.163
  a 2-demethylmenaquinol + S-adenosyl-L-methionine = a menaquinol + S-adenosyl-L-homocysteine + H(+) [RHEA:42640]
  Function: Methyltransferase required for the conversion of demethylmenaquinol (DMKH2) to menaquinol (MKH2).
  Evidence for the pathway: by sequence model

Pathway: menaquinone biosynthesis (quinol/quinone metabolism) in Desulfitobacterium hafniense (strain Y51).
